# The Sulfur-containing Foldamer-based artificial Lithium Channel (SF-LCh) Family (TC 1.D.225)

Transporter Classification Database family. Class 1: Channels/Pores; subclass 1.D: Non-Ribosomally Synthesized Channels.

The Sulfur-containing Foldamer-based artificial Lithium Channel (SF-LCh) Family Unlike many other biologically relevant ions (Na+, K+, Ca2+, Cl-, etc) and protons, whose cellular concentrations are closely regulated by highly selective channel proteins, Li+ is unusual in that its concentration is well tolerated over many orders of magnitude, and that no lithium-specific channel proteins have so far been identified. While one naturally evolved primary pathway for lithium ions to traverse the cell membrane is through sodium channels by competing with sodium ions, artificial lithium-transporting channels are needed. Shen et al. 2023 showed that sulfur-containing organic nanotubes derived from intramolecularly H-bonded helically folded aromatic foldamers of 3.6 Å in hollow cavity diameter could facilitate highly selective and efficient transmembrane transport of Li+, with high transport selectivity factors of 14.9 and 18.4 over Na+ and K+ ions, respectively.